Pathway: AMP biosynthesis via salvage pathway
Organism: Burkholderia mallei (strain NCTC 10247)

Class: Purine metabolism

Sub-pathway: AMP from ADP
Step 1 of 1: Adenylate kinase, gene adk (BMA10247_2154), UniProt A3MN48, EC 2.7.4.3
  AMP + ATP = 2 ADP [RHEA:12973]
  Location: Cytoplasm
  Evidence for the pathway: by sequence model
